# Glycolysis / Gluconeogenesis
KEGG reference pathway map00010
Class: Metabolism > Carbohydrate metabolism

Glycolysis is the process of converting glucose into pyruvate and generating small amounts of ATP (energy) and NADH (reducing power). It is a central pathway that produces important precursor metabolites: six-carbon compounds of glucose-6P and fructose-6P and three-carbon compounds of glycerone-P, glyceraldehyde-3P, glycerate-3P, phosphoenolpyruvate, and pyruvate. Acetyl-CoA, another important precursor metabolite, is produced by oxidative decarboxylation of pyruvate. When the enzyme genes of this pathway are examined in completely sequenced genomes, the reaction steps of three-carbon compounds from glycerone-P to pyruvate form a conserved core module, which is found in almost all organisms and which sometimes contains operon structures in bacterial genomes. Gluconeogenesis is a synthesis pathway of glucose from noncarbohydrate precursors. It is essentially a reversal of glycolysis with minor variations of alternative paths.

Glycolysis (Embden-Meyerhof pathway), glucose => pyruvate (module M00001)
Step 1: alpha-D-Glucose => alpha-D-Glucose 6-phosphate. Reaction R01786: ATP + alpha-D-Glucose <=> ADP + alpha-D-Glucose 6-phosphate [EC 2.7.1.1, 2.7.1.2]. Catalysed by hexokinase (HK, K00844); glucokinase (glk, K00845); glucokinase (GCK, K12407); glucokinase (glk, K25026). Genes: human HK1, HK2, HK3, HKDC1, GCK; budding yeast GLK1, EMI2, HXK1, HXK2, NGK1; Arabidopsis HXK3, HKL1, HXK2, ATHXK4, HXK1, HKL3; E. coli glk. Alternatively: Reaction R02189: Polyphosphate + alpha-D-Glucose <=> Polyphosphate + alpha-D-Glucose 6-phosphate [EC 2.7.1.63]. Catalysed by polyphosphate glucokinase (ppgK, K00886). Alternatively: Reaction R09085: alpha-D-Glucose + ADP <=> alpha-D-Glucose 6-phosphate + AMP [EC 2.7.1.147]. Catalysed by ADP-dependent phosphofructokinase/glucokinase (pfkC, K00918); ADP-dependent glucokinase (ADPGK, K08074). Genes: human ADPGK.
Step 2: Reaction R13199: alpha-D-Glucose 6-phosphate <=> D-Fructose 6-phosphate [EC 5.3.1.9]. Catalysed by glucose-6-phosphate isomerase (GPI, pgi, K01810); glucose-6-phosphate isomerase, archaeal (pgi1, K06859); transaldolase / glucose-6-phosphate isomerase (tal-pgi, K13810); glucose/mannose-6-phosphate isomerase (pgi-pmi, K15916). Genes: human GPI; budding yeast PGI1; Arabidopsis PGI1, AT5G42740; E. coli pgi.
Step 3: D-Fructose 6-phosphate => D-Fructose 1,6-bisphosphate. Reaction R00756: ATP + D-Fructose 6-phosphate <=> ADP + D-Fructose 1,6-bisphosphate [EC 2.7.1.11]. Catalysed by 6-phosphofructokinase 1 (pfkA, PFK, K00850); 6-phosphofructokinase 2 (pfkB, K16370); ATP-dependent phosphofructokinase / diphosphate-dependent phosphofructokinase (pfk, pfp, K21071); 6-phosphofructokinase (PFK9, K24182). Genes: human PFKL, PFKM, PFKP; budding yeast PFK1, PFK2; Arabidopsis PFK5, PFK3, PFK1, PFK6, PFK2, PFK7, PFK4; E. coli pfkA, pfkB. Alternatively: Reaction R05805: ADP + D-Fructose 6-phosphate <=> AMP + D-Fructose 1,6-bisphosphate [EC 2.7.1.146]. Catalysed by ADP-dependent phosphofructokinase/glucokinase (pfkC, K00918).
Step 4: Reaction R01068: D-Fructose 1,6-bisphosphate <=> Glycerone phosphate + D-Glyceraldehyde 3-phosphate [EC 4.1.2.13]. Catalysed by fructose 1,6-bisphosphate aldolase/phosphatase (fbp, K01622); fructose-bisphosphate aldolase, class I (ALDO, K01623); fructose-bisphosphate aldolase, class II (FBA, fbaA, K01624); fructose-bisphosphate aldolase, class I (fbaB, K11645); fructose-bisphosphate aldolase / 6-deoxy-5-ketofructose 1-phosphate synthase (K16305); fructose-bisphosphate aldolase / 2-amino-3,7-dideoxy-D-threo-hept-6-ulosonate synthase (K16306). Genes: human ALDOA, ALDOB, ALDOC; budding yeast FBA1; Arabidopsis PDE345, FBA1, FBA6, FBA8, FBA7, FBA5, FBA2, FBA4; E. coli fbaA, fbaB.
Step 5: Glycerone phosphate <=> D-Glyceraldehyde 3-phosphate. Reaction R01015: D-Glyceraldehyde 3-phosphate <=> Glycerone phosphate [EC 5.3.1.1]. Catalysed by triosephosphate isomerase (TIM) (TPI, tpiA, K01803). Genes: human TPI1; budding yeast TPI1; Arabidopsis TIM, TPI; E. coli tpiA.
Step 6: D-Glyceraldehyde 3-phosphate <=> 3-Phospho-D-glyceroyl phosphate. Reaction R01061: D-Glyceraldehyde 3-phosphate + Orthophosphate + NAD+ <=> 3-Phospho-D-glyceroyl phosphate + NADH + H+ [EC 1.2.1.12, 1.2.1.59]. Catalysed by glyceraldehyde 3-phosphate dehydrogenase (phosphorylating) (GAPDH, gapA, K00134); glyceraldehyde-3-phosphate dehydrogenase (NAD(P)+) (phosphorylating) (gap2, gapB, K00150); glyceraldehyde-3-phosphate dehydrogenase (phosphorylating), spermatogenic (GAPDHS, K10705). Genes: human GAPDH, GAPDHS; budding yeast TDH3, TDH1, TDH2; Arabidopsis GAPC2, GAPCP-2, GAPCP-1, GAPC1; E. coli gapA. Alternatively: Reaction R01063: D-Glyceraldehyde 3-phosphate + Orthophosphate + NADP+ <=> 3-Phospho-D-glyceroyl phosphate + NADPH + H+ [EC 1.2.1.13, 1.2.1.59]. Catalysed by glyceraldehyde-3-phosphate dehydrogenase (NAD(P)+) (phosphorylating) (gap2, gapB, K00150).
Step 7: 3-Phospho-D-glyceroyl phosphate <=> 3-Phospho-D-glycerate. Reaction R01512: ATP + 3-Phospho-D-glycerate <=> ADP + 3-Phospho-D-glyceroyl phosphate [EC 2.7.2.3]. Catalysed by phosphoglycerate kinase (PGK, pgk, K00927). Genes: human PGK1, PGK2; budding yeast PGK1; Arabidopsis AT1G56190, PGK, PGK1; E. coli pgk.
  Alternative to steps 6-7: D-Glyceraldehyde 3-phosphate => 3-Phospho-D-glycerate. Reaction R07159: D-Glyceraldehyde 3-phosphate + H2O + 2 Oxidized ferredoxin <=> 3-Phospho-D-glycerate + 2 H+ + 2 Reduced ferredoxin [EC 1.2.7.6]. Catalysed by glyceraldehyde-3-phosphate dehydrogenase (ferredoxin) (gapor, K11389).
Step 8: 3-Phospho-D-glycerate <=> 2-Phospho-D-glycerate. Reaction R01518: 2-Phospho-D-glycerate <=> 3-Phospho-D-glycerate [EC 5.4.2.11, 5.4.2.12]. Catalysed by 2,3-bisphosphoglycerate-dependent phosphoglycerate mutase (PGAM, gpmA, K01834); bisphosphoglycerate/phosphoglycerate mutase (BPGM, K01837); 2,3-bisphosphoglycerate-independent phosphoglycerate mutase (gpmI, K15633); 2,3-bisphosphoglycerate-dependent phosphoglycerate mutase (gpmB, K15634); 2,3-bisphosphoglycerate-independent phosphoglycerate mutase (apgM, K15635). Genes: human PGAM4, PGAM1, PGAM2, BPGM; budding yeast GPM2, GPM1, GPM3; Arabidopsis AT1G22170, PGM, iPGAM1, iPGAM2, AT3G50520; E. coli gpmA, gpmM, ytjC.
Step 9: 2-Phospho-D-glycerate <=> Phosphoenolpyruvate. Reaction R00658: 2-Phospho-D-glycerate <=> Phosphoenolpyruvate + H2O [EC 4.2.1.11]. Catalysed by enolase 1/2/3 (ENO1_2_3, eno, K01689); enolase 4 (ENO4, K27394). Genes: human ENO1, ENO2, ENO3, ENO4; budding yeast ENO1, ENO2, ERR3, ERR1, ERR2; Arabidopsis ENO1, ENOC, LOS2; E. coli eno.
Step 10: Phosphoenolpyruvate => Pyruvate. Reaction R00200: ATP + Pyruvate <=> ADP + Phosphoenolpyruvate [EC 2.7.1.40]. Catalysed by pyruvate kinase (PK, pyk, K00873); pyruvate kinase isozymes R/L (PKLR, K12406). Genes: human PKM, PKLR; budding yeast CDC19, PYK2; Arabidopsis PKp3, AT2G36580, AT3G04050, PKP-ALPHA, AT3G25960, AT3G49160, AT3G52990, AT3G55650, AT3G55810, AT4G26390, AT5G08570, PKP-BETA1, AT5G56350, AT5G63680; E. coli pykF, pykA.

Gluconeogenesis, oxaloacetate => fructose-6P (module M00003)
Step 1: Oxaloacetate => Phosphoenolpyruvate. Reaction R00431: GTP + Oxaloacetate <=> GDP + Phosphoenolpyruvate + CO2 [EC 4.1.1.32]. Catalysed by phosphoenolpyruvate carboxykinase (GTP) (pckA, PCK, K01596). Genes: human PCK1, PCK2. Alternatively: Reaction R00726: ITP + Oxaloacetate <=> IDP + Phosphoenolpyruvate + CO2 [EC 4.1.1.32]. Catalysed by phosphoenolpyruvate carboxykinase (GTP) (pckA, PCK, K01596). Genes: human PCK1, PCK2. Alternatively: Reaction R00341: ATP + Oxaloacetate <=> ADP + Phosphoenolpyruvate + CO2 [EC 4.1.1.49]. Catalysed by phosphoenolpyruvate carboxykinase (ATP) (pckA, K01610). Genes: budding yeast PCK1; Arabidopsis PCK1, PCK2; E. coli pck.
Step 2: Phosphoenolpyruvate <=> 2-Phospho-D-glycerate. Reaction R00658 (ENO1_2_3, ENO4), as in step 9 of module M00001.
Step 3: 2-Phospho-D-glycerate <=> 3-Phospho-D-glycerate. Reaction R01518 (PGAM, BPGM, gpmI, gpmB, apgM), as in step 8 of module M00001.
Step 4: 3-Phospho-D-glycerate <=> 3-Phospho-D-glyceroyl phosphate. Reaction R01512 (PGK), as in step 7 of module M00001.
Step 5: 3-Phospho-D-glyceroyl phosphate <=> D-Glyceraldehyde 3-phosphate. Reaction R01061 (GAPDH, gap2, GAPDHS), as in step 6 of module M00001. Alternatively: Reaction R01063 (gap2), as in step 6 of module M00001.
Step 6: D-Glyceraldehyde 3-phosphate <=> Glycerone phosphate. Reaction R01015 (TPI), as in step 5 of module M00001.
Step 7: Glycerone phosphate + D-Glyceraldehyde 3-phosphate <=> D-Fructose 1,6-bisphosphate. Reaction R01068 (fbp, ALDO, FBA, fbaB, fructose-bisphosphate aldolase / 6-deoxy-5-ketofructose 1-phosphate synthase, fructose-bisphosphate aldolase / 2-amino-3,7-dideoxy-D-threo-hept-6-ulosonate synthase), as in step 4 of module M00001.
Step 8: D-Fructose 1,6-bisphosphate => D-Fructose 6-phosphate. Reaction R00762: D-Fructose 1,6-bisphosphate + H2O <=> D-Fructose 6-phosphate + Orthophosphate [EC 3.1.3.11]. Catalysed by fructose-1,6-bisphosphatase I / sedoheptulose-1,7-bisphosphatase (fbp-SEBP, K01086); fructose 1,6-bisphosphate aldolase/phosphatase (fbp, K01622); fructose-1,6-bisphosphatase II (glpX, K02446); fructose-1,6-bisphosphatase I (FBP, fbp, K03841); fructose-1,6-bisphosphatase III (fbp3, K04041); fructose-1,6-bisphosphatase II / sedoheptulose-1,7-bisphosphatase (glpX-SEBP, K11532); fructose-bisphosphatase (gpm2, K28849). Genes: human FBP1, FBP2; budding yeast FBP1; Arabidopsis FBP, HCEF1, AT5G64380; E. coli yggF, glpX, fbp.

Pyruvate oxidation, pyruvate => acetyl-CoA (module M00307)
Step 1: Pyruvate + Thiamin diphosphate => 2-(alpha-Hydroxyethyl)thiamine diphosphate. Reaction R00014: Pyruvate + Thiamin diphosphate <=> 2-(alpha-Hydroxyethyl)thiamine diphosphate + CO2 [EC 1.2.4.1, 2.2.1.6, 4.1.1.1]. Catalysed by pyruvate dehydrogenase E1 component subunit alpha (PDHA, pdhA, K00161); pyruvate dehydrogenase E1 component subunit beta (PDHB, pdhB, K00162); pyruvate dehydrogenase E1 component (aceE, K00163); pyruvate decarboxylase (PDC, pdc, K01568). Genes: human PDHA1, PDHA2, PDHB; budding yeast PDA1, PDB1, THI3, PDC6, PDC1, PDC5; Arabidopsis PDH-E1_ALPHA, IAR4, E1_ALPHA, PDH-E1_BETA, AT2G34590, MAB1, AT4G33070, AT5G01320, PDC3, PDC2; E. coli aceE.
Step 2: Reaction R03270: 2-(alpha-Hydroxyethyl)thiamine diphosphate + Enzyme N6-(lipoyl)lysine <=> [Dihydrolipoyllysine-residue acetyltransferase] S-acetyldihydrolipoyllysine + Thiamin diphosphate [EC 1.2.4.1]. Catalysed by pyruvate dehydrogenase E1 component subunit alpha (PDHA, pdhA, K00161); pyruvate dehydrogenase E1 component subunit beta (PDHB, pdhB, K00162); pyruvate dehydrogenase E1 component (aceE, K00163). Genes: human PDHA1, PDHA2, PDHB; budding yeast PDA1, PDB1; Arabidopsis PDH-E1_ALPHA, IAR4, E1_ALPHA, PDH-E1_BETA, AT2G34590, MAB1; E. coli aceE.
Step 3: [Dihydrolipoyllysine-residue acetyltransferase] S-acetyldihydrolipoyllysine <=> Acetyl-CoA + Enzyme N6-(dihydrolipoyl)lysine. Reaction R02569: Acetyl-CoA + Enzyme N6-(dihydrolipoyl)lysine <=> CoA + [Dihydrolipoyllysine-residue acetyltransferase] S-acetyldihydrolipoyllysine [EC 2.3.1.12]. Catalysed by pyruvate dehydrogenase E2 component (dihydrolipoyllysine-residue acetyltransferase) (DLAT, aceF, K00627). Genes: human DLAT; budding yeast LAT1; Arabidopsis EMB3003, AT1G54220, AT3G13930, LTA2, LTA3; E. coli aceF.
  Alternative to steps 1-3: Pyruvate => Acetyl-CoA. Reaction R00209: Pyruvate + CoA + NAD+ <=> Acetyl-CoA + CO2 + NADH + H+ [EC 1.2.1.104]. Catalysed by pyruvate dehydrogenase E1 component subunit alpha (PDHA, pdhA, K00161); pyruvate dehydrogenase E1 component subunit beta (PDHB, pdhB, K00162); pyruvate dehydrogenase E1 component (aceE, K00163); dihydrolipoyl dehydrogenase (DLD, lpd, K00382); pyruvate dehydrogenase E2 component (dihydrolipoyllysine-residue acetyltransferase) (DLAT, aceF, K00627). Genes: human PDHA1, PDHA2, PDHB, DLD, DLAT; budding yeast PDA1, PDB1, LPD1, LAT1; Arabidopsis PDH-E1_ALPHA, IAR4, E1_ALPHA, PDH-E1_BETA, AT2G34590, MAB1, mtLPD1, LPD1, mtLPD2, AT4G16155, EMB3003, AT1G54220, AT3G13930, LTA2, LTA3; E. coli aceE, lpd, aceF. Alternatively: Reaction R01196: 2 Reduced ferredoxin + Acetyl-CoA + CO2 + 2 H+ <=> 2 Oxidized ferredoxin + Pyruvate + CoA [EC 1.2.7.1, 1.2.7.11]. Catalysed by pyruvate ferredoxin oxidoreductase alpha subunit (porA, K00169); pyruvate ferredoxin oxidoreductase beta subunit (porB, K00170); pyruvate ferredoxin oxidoreductase delta subunit (porD, K00171); pyruvate ferredoxin oxidoreductase gamma subunit (porC, porG, K00172); 2-oxoglutarate/2-oxoacid ferredoxin oxidoreductase subunit alpha (korA, oorA, K00174); 2-oxoglutarate/2-oxoacid ferredoxin oxidoreductase subunit beta (korB, oorB, K00175); 2-oxoisovalerate/pyruvate ferredoxin oxidoreductase gamma subunit (vorG, porG, K00189); pyruvate-ferredoxin/flavodoxin oxidoreductase (por, nifJ, K03737). Genes: E. coli ydbK. Alternatively: Reaction R10866: Pyruvate + CoA + Oxidized flavodoxin <=> Acetyl-CoA + CO2 + Reduced flavodoxin [EC 1.2.8.1, 1.2.7.-]. Catalysed by pyruvate-ferredoxin/flavodoxin oxidoreductase (por, nifJ, K03737); pyruvate synthase (flavodoxin) subunit A (porA, K28726); pyruvate synthase (flavodoxin) subunit B (porB, K28727); pyruvate synthase (flavodoxin) subunit C (porC, K28728); pyruvate synthase (flavodoxin) subunit D (porD, K28729). Genes: E. coli ydbK. Alternatively: Reaction R00210: Pyruvate + CoA + NADP+ <=> Acetyl-CoA + CO2 + NADPH + H+ [EC 1.2.1.51]. Enzyme: pyruvate dehydrogenase (NADP+).
Step 4: Enzyme N6-(dihydrolipoyl)lysine <=> Enzyme N6-(lipoyl)lysine. Reaction R07618: Enzyme N6-(dihydrolipoyl)lysine + NAD+ <=> Enzyme N6-(lipoyl)lysine + NADH + H+ [EC 1.8.1.4]. Catalysed by dihydrolipoyl dehydrogenase (DLD, lpd, K00382). Genes: human DLD; budding yeast LPD1; Arabidopsis mtLPD1, LPD1, mtLPD2, AT4G16155; E. coli lpd.

Further reactions
  Reaction R01602: alpha-D-Glucose <=> beta-D-Glucose [EC 5.1.3.3]. Catalysed by aldose 1-epimerase (galM, GALM, K01785). Genes: human GALM; budding yeast GAL10; Arabidopsis AT3G01260, AT3G17940, AT3G47800, AT5G15140; E. coli galM, yihR.
  beta-D-Glucose => beta-D-Glucose 6-phosphate. Reaction R01600: ATP + beta-D-Glucose <=> ADP + beta-D-Glucose 6-phosphate [EC 2.7.1.1, 2.7.1.2]. Catalysed by hexokinase (HK, K00844); glucokinase (glk, K00845); glucokinase (GCK, K12407); glucokinase (glk, K25026). Genes: human HK1, HK2, HK3, HKDC1, GCK; budding yeast GLK1, EMI2, HXK1, HXK2, NGK1; Arabidopsis HXK3, HKL1, HXK2, ATHXK4, HXK1, HKL3; E. coli glk.
  beta-D-Glucose => beta-D-Glucose 6-phosphate. Reaction R02187: Polyphosphate + beta-D-Glucose <=> Polyphosphate + beta-D-Glucose 6-phosphate [EC 2.7.1.63]. Catalysed by polyphosphate glucokinase (ppgK, K00886).
  beta-D-Glucose <=> beta-D-Glucose 6-phosphate. Reaction R09086: beta-D-Glucose + ADP <=> beta-D-Glucose 6-phosphate + AMP [EC 2.7.1.147]. Catalysed by ADP-dependent phosphofructokinase/glucokinase (pfkC, K00918); ADP-dependent glucokinase (ADPGK, K08074). Genes: human ADPGK.
  alpha-D-Glucose 6-phosphate => alpha-D-Glucose. Reaction R01788: alpha-D-Glucose 6-phosphate + H2O <=> alpha-D-Glucose + Orthophosphate [EC 3.1.3.9]. Catalysed by glucose-6-phosphatase (G6PC, K01084). Genes: human G6PC1, G6PC2, G6PC3.
  Reaction R02739: alpha-D-Glucose 6-phosphate <=> beta-D-Glucose 6-phosphate [EC 5.1.3.15, 5.3.1.9]. Catalysed by glucose-6-phosphate 1-epimerase (K01792); glucose-6-phosphate isomerase (GPI, pgi, K01810); glucose-6-phosphate isomerase, archaeal (pgi1, K06859); transaldolase / glucose-6-phosphate isomerase (tal-pgi, K13810); glucose/mannose-6-phosphate isomerase (pgi-pmi, K15916). Genes: human GPI; budding yeast YMR099C, PGI1; Arabidopsis AT3G01590, AT3G61610, AT4G23730, AT4G25900, AT5G14500, AT5G57330, AT5G66530, PGI1, AT5G42740; E. coli yeaD, pgi.
  Reaction R02740: alpha-D-Glucose 6-phosphate <=> beta-D-Fructose 6-phosphate [EC 5.3.1.9]. Catalysed by glucose-6-phosphate isomerase (GPI, pgi, K01810); glucose-6-phosphate isomerase, archaeal (pgi1, K06859); transaldolase / glucose-6-phosphate isomerase (tal-pgi, K13810); glucose/mannose-6-phosphate isomerase (pgi-pmi, K15916). Genes: human GPI; budding yeast PGI1; Arabidopsis PGI1, AT5G42740; E. coli pgi.
  D-Fructose 6-phosphate <=> D-Fructose 1,6-bisphosphate. Reaction R00764: Diphosphate + D-Fructose 6-phosphate <=> Orthophosphate + D-Fructose 1,6-bisphosphate [EC 2.7.1.90]. Catalysed by diphosphate-dependent phosphofructokinase (pfp, PFP, K00895); ATP-dependent phosphofructokinase / diphosphate-dependent phosphofructokinase (pfk, pfp, K21071). Genes: Arabidopsis AT1G12000, AT1G20950, AT1G76550, MEE51.
  D-Glyceraldehyde 3-phosphate => 3-Phospho-D-glycerate. Reaction R01058: D-Glyceraldehyde 3-phosphate + NADP+ + H2O <=> 3-Phospho-D-glycerate + NADPH + H+ [EC 1.2.1.9, 1.2.1.90]. Catalysed by glyceraldehyde-3-phosphate dehydrogenase (NADP+) (gapN, K00131); glyceraldehyde-3-phosphate dehydrogenase [NAD(P)+] (gapN, K18978). Genes: Arabidopsis ALDH11A3.
  D-Glyceraldehyde 3-phosphate => 3-Phospho-D-glycerate. Reaction R10860: D-Glyceraldehyde 3-phosphate + NAD+ + H2O <=> 3-Phospho-D-glycerate + NADH + H+ [EC 1.2.1.90]. Catalysed by glyceraldehyde-3-phosphate dehydrogenase [NAD(P)+] (gapN, K18978).
  Reaction R01662: 3-Phospho-D-glyceroyl phosphate <=> 2,3-Bisphospho-D-glycerate [EC 5.4.2.4]. Catalysed by bisphosphoglycerate/phosphoglycerate mutase (BPGM, K01837). Genes: human BPGM.
  2,3-Bisphospho-D-glycerate <=> 3-Phospho-D-glycerate. Reaction R01516: 2,3-Bisphospho-D-glycerate + Protein histidine <=> 3-Phospho-D-glycerate + Protein N(tau)-phospho-L-histidine [EC 5.4.2.11]. Catalysed by bisphosphoglycerate/phosphoglycerate mutase (BPGM, K01837). Genes: human BPGM.
  2,3-Bisphospho-D-glycerate => 2-Phospho-D-glycerate. Reaction R09532: 2,3-Bisphospho-D-glycerate + H2O <=> 2-Phospho-D-glycerate + Orthophosphate [EC 3.1.3.80]. Catalysed by multiple inositol-polyphosphate phosphatase / 2,3-bisphosphoglycerate 3-phosphatase (MINPP1, K03103). Genes: human MINPP1; Arabidopsis AT1G09870.
  Pyruvate <=> Phosphoenolpyruvate. Reaction R00199: ATP + Pyruvate + H2O <=> AMP + Phosphoenolpyruvate + Orthophosphate [EC 2.7.9.2]. Catalysed by pyruvate, water dikinase (pps, ppsA, K01007). Genes: E. coli ppsA.
  Pyruvate <=> Phosphoenolpyruvate. Reaction R00206: ATP + Pyruvate + Orthophosphate <=> AMP + Phosphoenolpyruvate + Diphosphate [EC 2.7.9.1]. Catalysed by pyruvate, orthophosphate dikinase (ppdK, K01006). Genes: Arabidopsis PPDK.
  Acetyl-CoA => Acetate. Reaction R00229: ATP + Acetate + CoA <=> ADP + Acetyl-CoA + Orthophosphate [EC 6.2.1.13]. Catalysed by acetate---CoA ligase (ADP-forming) subunit alpha (acdA, K01905); acetate---CoA ligase (ADP-forming) subunit beta (acdB, K22224); acetate---CoA ligase (ADP-forming) (acdAB, K24012).
  Acetate => Acetyl-CoA. Reaction R00235: ATP + Acetate + CoA <=> AMP + Diphosphate + Acetyl-CoA [EC 6.2.1.1]. Catalysed by acetyl-CoA synthetase (ACSS1_2, acs, K01895); acetate/butyrate---CoA ligase (AAE7, ACN1, K01913). Genes: human ACSS2, ACSS1; budding yeast ACS1, ACS2; Arabidopsis ACS, AAE7; E. coli acs.
  2-(alpha-Hydroxyethyl)thiamine diphosphate => Acetaldehyde. Reaction R00755: Acetaldehyde + Thiamin diphosphate <=> 2-(alpha-Hydroxyethyl)thiamine diphosphate [EC 4.1.1.1]. Catalysed by pyruvate decarboxylase (PDC, pdc, K01568). Genes: budding yeast THI3, PDC6, PDC1, PDC5; Arabidopsis AT4G33070, AT5G01320, PDC3, PDC2.
  Acetaldehyde <=> Acetate. Reaction R00710: Acetaldehyde + NAD+ + H2O <=> Acetate + NADH + H+ [EC 1.2.1.3, 1.2.1.5]. Catalysed by aldehyde dehydrogenase (NAD+) (ALDH, K00128); aldehyde dehydrogenase family 9 member A1 (ALDH9A1, K00149); aldehyde dehydrogenase family 7 member A1 (ALDH7A1, K14085); alcohol / (R,R)-butanediol / aldehyde dehydrogenase (adh, K28615). Genes: human ALDH2, ALDH1B1, ALDH3A2, ALDH9A1, ALDH7A1; budding yeast ALD5, HFD1, ALD3, ALD2, ALD4, ALD6; Arabidopsis ALDH2B7, ALDH3H1, ALDH2B4, ALDH22A1, ALDH3I1, ALDH3F1, ALDH7B4.
  Acetaldehyde <=> Acetate. Reaction R00711: Acetaldehyde + NADP+ + H2O <=> Acetate + NADPH + H+ [EC 1.2.1.4, 1.2.1.5, 1.2.1.-]. Catalysed by aldehyde dehydrogenase (NAD(P)+) (ALDH3, K00129); aldehyde dehydrogenase (aldB, K00138). Genes: human ALDH3A1, ALDH1A3, ALDH3B1, ALDH3B2; E. coli aldB.
  (S)-Lactate <=> Pyruvate. Reaction R00703: (S)-Lactate + NAD+ <=> Pyruvate + NADH + H+ [EC 1.1.1.27]. Catalysed by L-lactate dehydrogenase (LDH, ldh, K00016). Genes: human LDHAL6A, LDHA, LDHB, LDHC, LDHAL6B; Arabidopsis AT4G17260.
  Ethanol <=> Acetaldehyde. Reaction R00746: Ethanol + NADP+ <=> Acetaldehyde + NADPH + H+ [EC 1.1.1.2, 1.1.1.71]. Catalysed by alcohol dehydrogenase (NADP+) (AKR1A1, adh, K00002); alcohol/geraniol dehydrogenase (NADP+) (ahr, K12957); alcohol dehydrogenase (NADP+) (yahK, K13979). Genes: human AKR1A1; budding yeast ADH7, ADH6; Arabidopsis AKR4C10, AT5G01670; E. coli ahr, yahK.
  Ethanol <=> Acetaldehyde. Reaction R00754: Ethanol + NAD+ <=> Acetaldehyde + NADH + H+ [EC 1.1.1.1, 1.1.1.71]. Catalysed by alcohol dehydrogenase (ADH, K00001); S-(hydroxymethyl)glutathione dehydrogenase / alcohol dehydrogenase (frmA, ADH5, K00121); alcohol dehydrogenase (eutG, K04022); acetaldehyde dehydrogenase / alcohol dehydrogenase (adhE, K04072); alcohol dehydrogenase 1/7 (ADH1_7, K13951); alcohol dehydrogenase 6 (ADH6, K13952); alcohol dehydrogenase, propanol-preferring (adhP, K13953); alcohol dehydrogenase (yiaY, K13954); alcohol dehydrogenase 4 (ADH4, K13980); alcohol dehydrogenase class-P (ADH1, K18857); alcohol / (R,R)-butanediol / aldehyde dehydrogenase (adh, K28615). Genes: human ADH5, ADH1A, ADH1B, ADH1C, ADH7, ADH6, ADH4; budding yeast SFA1, ADH5, ADH3, ADH2, ADH1, ADH4; Arabidopsis AT1G32780, AT1G64710, AT5G24760, AT1G22430, AT1G22440, AT4G22110, AT5G42250, HOT5, ADH1; E. coli frmA, eutG, adhE, adhP, yiaY.
  D-Glucose 1-phosphate => alpha-D-Glucose. Reaction R00947: D-Glucose 1-phosphate + H2O <=> alpha-D-Glucose + Orthophosphate [EC 3.1.3.10]. Catalysed by glucose-1-phosphatase (agp, K01085); glucose-1-phosphatase (yihX, K20866). Genes: E. coli agp, yihX.
  Reaction R00959: D-Glucose 1-phosphate <=> alpha-D-Glucose 6-phosphate [EC 5.4.2.2, 5.4.2.5]. Catalysed by phosphoglucomutase (pgm, K01835); phosphomannomutase / phosphoglucomutase (pmm-pgm, K15778); phosphoglucomutase / phosphopentomutase (PGM2, K15779). Genes: human PGM1, PGM2; budding yeast PGM1, PGM2, PRM15; Arabidopsis PGM3, PGM2, PGM; E. coli pgm.
  D-Glucose => alpha-D-Glucose 6-phosphate. Reaction R02738: Protein N(pi)-phospho-L-histidine + D-Glucose <=> Protein histidine + alpha-D-Glucose 6-phosphate [EC 2.7.1.199]. Catalysed by sugar PTS system EIIA component (crr, K02777); glucose PTS system EIICB or EIICBA component (ptsG, K02779); maltose/glucose PTS system EIICB component (malX, K02791); glucose PTS system EIICBA or EIICB component (ptsG, glcA, K20118). Genes: E. coli crr, ptsG, malX.
  Salicin => Salicin 6-phosphate. Reaction R04394: Protein N(pi)-phospho-L-histidine + Salicin <=> Protein histidine + Salicin 6-phosphate [EC 2.7.1.-]. Catalysed by beta-glucoside (arbutin/salicin/cellobiose) PTS system EIICB component (ascF, K02753); sugar PTS system EIIA component (crr, K02777). Genes: E. coli ascF, crr.
  Salicin 6-phosphate => beta-D-Glucose 6-phosphate. Reaction R05134: Salicin 6-phosphate + H2O <=> Salicyl alcohol + beta-D-Glucose 6-phosphate [EC 3.2.1.86]. Catalysed by 6-phospho-beta-glucosidase (celF, K01222); 6-phospho-beta-glucosidase (bglA, K01223). Genes: E. coli chbF, ascB, bglA, bglB.
  Arbutin => Arbutin 6-phosphate. Reaction R05132: Protein N(pi)-phospho-L-histidine + Arbutin <=> Protein histidine + Arbutin 6-phosphate [EC 2.7.1.-]. Catalysed by beta-glucoside (arbutin/salicin/cellobiose) PTS system EIICB component (ascF, K02753); sugar PTS system EIIA component (crr, K02777). Genes: E. coli ascF, crr.
  Arbutin 6-phosphate => beta-D-Glucose 6-phosphate. Reaction R05133: Arbutin 6-phosphate + H2O <=> Hydroquinone + beta-D-Glucose 6-phosphate [EC 3.2.1.86]. Catalysed by 6-phospho-beta-glucosidase (celF, K01222); 6-phospho-beta-glucosidase (bglA, K01223). Genes: E. coli chbF, ascB, bglA, bglB.
  Ethanol <=> Acetaldehyde. Reaction R05198: Ethanol + 2 Ferricytochrome c <=> 2 Ferrocytochrome c + Acetaldehyde + 2 H+ [EC 1.1.2.8]. Catalysed by alcohol dehydrogenase (cytochrome c) (exaA, K00114).
  Ethanol <=> Acetaldehyde. Reaction R09127: Ethanol + 2 Ferricytochrome cL <=> Acetaldehyde + 2 Ferrocytochrome cL + 2 H+ [EC 1.1.2.7]. Catalysed by methanol dehydrogenase (cytochrome c) subunit 1 (mdh1, mxaF, K14028); methanol dehydrogenase (cytochrome c) subunit 2 (mdh2, mxaI, K14029).
  Ethanol => Acetaldehyde. Reaction R09479: Ethanol + Ubiquinone <=> Acetaldehyde + Ubiquinol [EC 1.1.5.5]. Catalysed by alcohol dehydrogenase (quinone), dehydrogenase subunit (adhA, K22473); alcohol dehydrogenase (quinone), cytochrome c subunit (adhB, K22474).

Modules
  Glycolysis, core module involving three-carbon compounds (M00002)
  Gluconeogenesis, oxaloacetate => fructose-6P (M00003)
  Glycolysis (Embden-Meyerhof pathway), glucose => pyruvate (M00001)
  Pyruvate oxidation, pyruvate => acetyl-CoA (M00307)

Network elements (human)
  Glycolysis (N00731)

Related pathways
  Citrate cycle (TCA cycle) (map00020)
  Pentose phosphate pathway (map00030)
  Starch and sucrose metabolism (map00500)
  Pyruvate metabolism (map00620)
  Propanoate metabolism (map00640)
  Carbon fixation by Calvin cycle (map00710)

Cross-references
  GO: 0006096 0006094

References
  Nishizuka Y (ed). [Metabolic Maps] (In Japanese) Tokyo Kagaku Dojin (1980)
  Nishizuka Y et al. [Cellular Functions and Metabolic Maps] (In Japanese) Tokyo Kagaku Dojin (1997)
  Michal G. Biochemical Pathways Wiley (1999)
